hsa-miR-542-3p
Type: microRNA
Organism: Homo sapiens
Identifier: URS00004F859B_9606

Targets:
- hsa-miR-542-3p (microRNA) represses the expression of FZD7 by post transcriptional regulation. PMID 27815069